Candidate Homo sapiens genes, from OCR of the figure and alias matching: LYST, TNFSF14

Caption: Basic biosynthetic pathway of hyperforins and hypericins.
Paper: Factors Affecting Polyphenol Biosynthesis in Wild and Field Grown St. John’s Wort (Hypericum perforatum L. Hypericaceae/Guttiferae). Renato Bruni, et al. Molecules. 2009 Feb;14(2):682-725. PMC6253782, F1
Pathway figure: Basic biosynthetic pathway of hyperforins and hypericins
